GlcA-beta-(1,2)-D-Man-alpha-(1,3)-D-Glc-beta-(1,4)-Glc-alpha-1-diphosphoundecaprenol (cpd23568) in ModelSEED biochemistry

formula C79H127O28P2, charge -3, mass 1588.0; SMILES C/C=C(/C)CC/C=C(/C)CC/C=C(/C)CC/C=C(/C)CC/C=C(/C)CC/C=C(/C)CC/C=C(/C)CC/C=C(/C)CC/C=C(\C)CC/C=C(\C)CC/C=C(\C)COP(=O)([O-])OP(=O)([O-])O[C@H]1O[C@H](CO)[C@@H](O[C@@H]2O[C@H](CO)[C@@H](O)[C@H](O[C@H]3O[C@H](CO)[C@@H](O)[C@H](O)[C@@H]3O[C@@H]3O[C@H](C(=O)[O-])[C@@H](O)[C@H](O)[C@H]3O)[C@H]2O)[C@H](O)[C@H]1O; InChIKey GVXHLXASJYGJHN-PKNWGLGESA-K

Synonyms: beta-D-GlcA-(1->2)-alpha-D-Man-(1->3)-beta-D-Glc-(1->4)-alpha-D-Glc-1-diphospho-ditrans,octacis-undecaprenol; beta-D-glucuronate-(1,2)-alpha-D-mannosyl-(1,3)-beta-D-glucosyl-(1,4)-alpha-D-glucosyl-diphosphoundecaprenol

MetaCyc CPD-12771

Formed in:
- UDPglucuronate + D-Man-alpha-(1,3)-D-Glc-beta-(1,4)-Glc-alpha-1-diphosphoundecaprenol <=> UDP + H+ + GlcA-beta-(1,2)-D-Man-alpha-(1,3)-D-Glc-beta-(1,4)-Glc-alpha-1-diphosphoundecaprenol (rxn22137, EC 2.4.1.264)
Consumed in:
- GDP-mannose + GlcA-beta-(1,2)-D-Man-alpha-(1,3)-D-Glc-beta-(1,4)-Glc-alpha-1-diphosphoundecaprenol <=> GDP + H+ + D-Man-beta-(1->4)-GlcA-beta-(1->2)-D-Man-alpha-(1->3)-D-Glc-beta-(1->4)-D-Glc-alpha-1-diphospho-ditrans,octacis-undecaprenol (rxn22136, EC 2.4.1.251)
- GlcA-beta-(1,2)-D-Man-alpha-(1,3)-D-Glc-beta-(1,4)-Glc-alpha-1-diphosphoundecaprenol + UDP-GLUCOSE <=> UDP + H+ + Glc-alpha-(1,4)-GlcA-beta-(1,2)-D-Man-alpha-(1,3)-D-Glc-beta-(1,4)-Glc-alpha-1-diphosphoundecaprenol (rxn22154)
- UDP-glucose + GlcA-beta-(1,2)-D-Man-alpha-(1,3)-D-Glc-beta-(1,4)-Glc-alpha-1-diphosphoundecaprenol <=> UDP + H+ + Glc-alpha-(1,4)-GlcA-beta-(1,2)-D-Man-alpha-(1,3)-D-Glc-beta-(1,4)-Glc-alpha-1-diphosphoundecaprenol (rxn37095)